N1c-N1d:*-C1b:C1b+C1b+C1b-C1b+C1b+C1b
KEGG reaction class RC03377 (atom-type changes at the reaction centre, the different atoms and the matched atoms)

Substrate-product pairs
  N4-Aminopropylspermidine / N4-Bis(aminopropyl)spermidine

Reactions
  S-Adenosylmethioninamine + N4-Aminopropylspermidine <=> 5'-Methylthioadenosine + N4-Bis(aminopropyl)spermidine (R11160)
